Pathway figure: Figure shows selected subnetwork of the differential network for Artery Coronary tissue in Atherosclerosis
Paper: Non parametric differential network analysis: a tool for unveiling specific molecular signatures. Pietro Hiram Guzzi, et al. BMC Bioinformatics. 2024;25(NA). PMC11575037, F14
Text mining of the figure suggests these Homo sapiens genes: NOS3, ADIPOQ, MPO, FABP5, PPARA, CETP, PPARG, MOK, LPL, DPP4

Caption: The figure shows selected subnetwork of the differential network for Artery Coronary tissue in Atherosclerosis. In detail, starting from the differential network, we highlighted the genes involved in the pathways resulted from enriched analysis in yellow, whereas the genes not involved in pathways are identified in grey. In particular, the genes involved in PPAR signaling pathway are reported in yellow
